RASopathies: From germline mutations to somatic and multigenic diseases
RASopathies: From germline mutations to somatic and multigenic diseases. Quentin Riller, et al. Biomed J. 2021 Aug;44(4):422-432. PMC8514848, F1

RAS/MAPK pathway and proteins involved in RAS-associated diseases. Overview of the RAS-MAPK pathway activation process from the detection of stimuli (here growth factor) by tyrosine kinase receptors (RTK) to the phosphorylation of ERK1 and 2. Diseases associated with mutations in the pathway are indicated in dark blue for germline diseases and dark yellow for somatic ones. Increased phosphorylated ERK1/2 in RAS-associated autoimmune leukoproliferative disorders (RALD) participate in BIM degradation, impairing activation autonomous cell-death (ACAD). NS: Noonan syndrome, NF1: Neurofibromatosis type 1, CFC: Cardio-facio-cutaneous syndrome, NSML: Noonan syndrome with multiple lentigines, CM-AVM: capillary malformation-arteriovenous malformation syndrome, LS: Legius syndrome, ECD: Erdheim-Chester disease, RDD: Destombes-Rosai-Dorfman, LCH: Langerhans-cell histiocytosis.

Text mining of the figure suggests these Homo sapiens genes: APAF1, BAX, BCL2, SPRED1, BRAF, ECD, CS, CBL, NF1, ARAF, MTOR
